A KEGG ortholog group

Functional classification
KEGG Orthology (KO) > Brite Hierarchies > Protein families: signaling and cellular processes > Transporters
Transporters > Solute carrier family (SLC) > SLC4: Bicarbonate transporter

Name of this ortholog: solute carrier family 4 (sodium bicarbonate cotransporter), member 8
KEGG ortholog K13859
Symbol: SLC4A8

Genes in model organisms
Homo sapiens (human): SLC4A8
Mus musculus (house mouse): Slc4a8
Rattus norvegicus (rat): Slc4a8
Danio rerio (zebrafish): slc4a8

Cross-references
GO: 0005452
TC: 2.A.31.2.4

References
Aalkjaer C et al. Sodium coupled bicarbonate transporters in the kidney, an update. Acta Physiol Scand 181:505-12 (2004) doi:10.1111/j.1365-201X.2004.01324.x
Parker MD and Boron WF. The divergence, actions, roles, and relatives of sodium-coupled bicarbonate transporters. Physiol Rev 93:803-959 (2013) doi:10.1152/physrev.00023.2012
